DSG2 (desmoglein 2)
Signalling relations curated in SPIKE. Organism: Homo sapiens.

- Upstream: MYC activates (+) DSG2 by transcription regulation. MYC putative target genes [Zeller 2006, PMID 17093053]